Pathway figure: Emerging roles of fibroblast growth factor 21 in critical disease
Paper: Emerging roles of fibroblast growth factor 21 in critical disease. Fang Yan, et al. Front Cardiovasc Med. 2022;9:1053997. PMC9684205, F1
Candidate Homo sapiens genes, from OCR of the figure and alias matching: FGF21, FRS2, GRB2

Caption: Activation of FGFR1c by FGF21 and signaling pathway (). FGF21 receptor consists of FGFR1c and co-receptor β-Klotho that are constitutively associated with the plasma membrane. The C-terminus of FGF21 interacts with β-Klotho, and β-Klotho is necessary for FGF21 to perform the function. Then, the N-terminus of FGF21 binds to FGFR to form a stable FGF21/β-Klotho/FGFR complex and leads to autophosphorylation of FGFR1, and phosphorylation of FRS2, which then forms a complex with Grb2/Sos to activate downstream molecular signals, such as Akt pathway, MAPK/p38 pathway, MAPK/ERK pathway, and NF-κB pathway, causing the change of target genes in the nucleus. FGF21, fibroblast growth factor 21; FGFR, FGF receptor; Akt, protein kinase B; MAPK, mitogen-activated protein kinase; ERK, extracellular signal-regulated kinase after FGF receptor.
